Organism: Pseudomonas aeruginosa PAO1
Location: Cytoplasmic
General function: DNA-templated transcription, initiation, regulation of transcription, DNA-templated, regulation of iron ion transport
Specific function: DNA binding, sequence-specific DNA binding transcription factor activity, sigma factor activity

Protein: HasI (hasI, PA3410)